Emcn: innate immunity interactions
Curated in InnateDB. Organism: Mus musculus.

- SELL interacts with Emcn (physical association). coimmunoprecipitation, lymph node, PMID 15249540